Curated model of A. baumannii AYE (BioModels MODEL2406250007): Pyrimidine metabolism
Organism: Acinetobacter baumannii AYE
27 reactions and 15 genes.

1. Deoxyuridine phosphorylase (DURIPP), EC 2.4.2.3, 2.4.2.1, 2.4.2.4, 2.4.2.2
   Deoxyuridine + Phosphate → 2-Deoxy-D-ribose 1-phosphate + Uracil  (cytosol)

2. Cytosine deaminase (CSND), EC 3.5.4.1
   Cytosine + H2O + H+ ⇌ Ammonium + Uracil  (cytosol)

3. Uracil phosphoribosyltransferase (UPPRT), EC 2.4.2.9
   5-Phospho-alpha-D-ribose 1-diphosphate + Uracil ⇌ Diphosphate + UMP  (cytosol)
   Genes: ABAYE_RS15190

4. 5'-nucleotidase (UMP) (NTD2), EC 3.1.3.5
   H2O + UMP → Phosphate + Uridine  (cytosol)
   Genes: ABAYE_RS05690 or ABAYE_RS09695

5. Pseudouridylate synthase (PSUDS)
   2 H+ + Alpha-D-Ribose 5-phosphate + Uracil ⇌ H2O + Pseudouridine 5 phosphate C9H11N2O9P  (cytosol)
   Genes: ABAYE_RS07615

6. 5-Methylcytosine aminohydrolase (MCSNAH), EC 3.5.4.1
   5-Methylcytosine + H2O + H+ → Ammonium + Thymine  (cytosol)

7. 5'-nucleotidase (CMP) (NTD4), EC 3.1.3.5, 3.1.3.91
   CMP + H2O → Cytidine + Phosphate  (cytosol)
   Genes: ABAYE_RS05690 or ABAYE_RS09695

8. Cytidine deaminase (CYTD), EC 3.5.4.5
   Cytidine + H2O + H+ → Ammonium + Uridine  (cytosol)

9. 5'-nucleotidase (dCMP) (NTD3), EC 3.1.3.5, 3.1.3.89
   DCMP + H2O → Deoxycytidine + Phosphate  (cytosol)
   Genes: ABAYE_RS05690 or ABAYE_RS09695

10. 5'-nucleotidase (dTMP) (NTD5), EC 3.1.3.35, 3.1.3.89, 3.1.3.5
   DTMP + H2O → Phosphate + Thymidine  (cytosol)
   Genes: ABAYE_RS05690 or ABAYE_RS09695

11. Thymidine phosphorylase (TMDPP), EC 2.4.2.4, 2.4.2.2
   Phosphate + Thymidine → 2-Deoxy-D-ribose 1-phosphate + Thymine  (cytosol)

12. Cytidylate kinase (CMP) (CYTK1), EC 2.7.4.25, 2.7.4.14
   ATP + CMP ⇌ ADP + CDP  (cytosol)
   Genes: ABAYE_RS10535

13. Nucleoside-diphosphate kinase (ATP:CDP) (NDPK3), EC 2.7.4.6
   ATP + CDP ⇌ ADP + CTP  (cytosol)
   Genes: ABAYE_RS16260

14. DCTP deaminase (DCTPD2), EC 3.5.4.13
   CTP + H2O + H+ → Ammonium + UTP  (cytosol)
   Genes: ABAYE_RS15080

15. Nucleoside triphosphate pyrophosphorylase (utp) (NTPP8), EC 3.6.1.8, 3.6.1.9
   H2O + UTP → H+ + Diphosphate + UMP  (cytosol)
   Genes: ABAYE_RS15855

16. CTP synthase (glutamine) (CTPS2), EC 6.3.4.2
   ATP + L-Glutamine + H2O + UTP → ADP + CTP + L-Glutamate + 2 H+ + Phosphate  (cytosol)
   Genes: pyrG

17. Ribonucleoside-diphosphate reductase (CDP) (RNDR3), EC 1.17.4.1
   CDP + Reduced thioredoxin → DCDP + H2O + Oxidized thioredoxin  (cytosol)
   Genes: ABAYE_RS15285 and ABAYE_RS15295

18. Cytidylate kinase (dCMP) (CYTK2), EC 2.7.4.13, 2.7.4.14, 2.7.4.25
   ATP + DCMP ⇌ ADP + DCDP  (cytosol)
   Genes: ABAYE_RS10535

19. Nucleoside-diphosphate kinase (ATP:dCDP) (NDPK7), EC 2.7.4.6
   ATP + DCDP ⇌ ADP + DCTP  (cytosol)
   Genes: ABAYE_RS16260

20. DCTP deaminase (DCTPD), EC 3.5.4.13
   DCTP + H2O + H+ → DUTP + Ammonium  (cytosol)
   Genes: ABAYE_RS15080

21. Nucleoside-diphosphate kinase (ATP:dUDP) (NDPK6), EC 2.7.4.6
   ATP + DUDP ⇌ ADP + DUTP  (cytosol)
   Genes: ABAYE_RS16260

22. DUTP diphosphatase (DUTPDP), EC 3.6.1.-, 3.6.1.23, 3.6.1.9
   DUTP + H2O → DUMP + H+ + Diphosphate  (cytosol)
   Genes: ABAYE_RS15855 or ABAYE_RS14580

23. Uridylate kinase (dUMP) (URIDK2r), EC 2.7.4.13, 2.7.4.4, 2.7.4.9
   ATP + DUMP ⇌ ADP + DUDP  (cytosol)
   Genes: ABAYE_RS05175

24. Thioredoxin reductase (NADPH) (TRDR), EC 1.8.1.9, 1.6.4.5
   H+ + NADPH + Oxidized thioredoxin → NADP+ + Reduced thioredoxin  (cytosol)
   Genes: ABAYE_RS14635 or ABAYE_RS18170

25. Ribonucleoside-diphosphate reductase (UDP) (RNDR4), EC 1.17.4.1
   Reduced thioredoxin + UDP → DUDP + H2O + Oxidized thioredoxin  (cytosol)
   Genes: ABAYE_RS15285 and ABAYE_RS15295

26. DTMP kinase (DTMPK), EC 2.7.4.13, 2.7.4.12, 2.7.4.9
   ATP + DTMP ⇌ ADP + DTDP  (cytosol)
   Genes: ABAYE_RS05175

27. Nucleoside-diphosphate kinase (ATP:dTDP) (NDPK4), EC 2.7.4.6
   ATP + DTDP ⇌ ADP + DTTP  (cytosol)
   Genes: ABAYE_RS16260

Genes: ABAYE_RS16260, ABAYE_RS15855, ABAYE_RS15285, ABAYE_RS15295, ABAYE_RS05690, ABAYE_RS09695, ABAYE_RS05175, ABAYE_RS10535, ABAYE_RS15080, ABAYE_RS15190, ABAYE_RS14635, ABAYE_RS18170, ABAYE_RS07615, ABAYE_RS14580, pyrG